ModelSEED model template for archaea, version 6. Each reaction is followed by the functional roles that bring it into a model.

ATP + CoA + Citrate => ADP + Phosphate + Acetyl-CoA + Oxaloacetate (rxn00257; conditional)
  requires: (ATP citrate synthase, beta chain (EC 2.3.3.8) AND ATP citrate synthase, alpha chain (EC 2.3.3.8)) OR (Citrate lyase, subunit 1 (EC 2.3.3.8) AND Citrate lyase, subunit 2 (EC 2.3.3.8))
L-Citramalyl-CoA <=> Pyruvate + Acetyl-CoA + H+ (rxn00177; conditional)
  requires: Citramalyl-CoA lyase (EC 4.1.3.-)
(3S)-Citryl-CoA <=> Acetyl-CoA + Oxaloacetate + H+ (rxn00259; conditional)
Succinyl-CoA + L-Malate <=> Succinate + Malyl-CoA (rxn00286; conditional)
FAD + Succinate + H+ => Fumarate + FADH2 (rxn00288; conditional)
  requires: (Succinate dehydrogenase hydrophobic membrane anchor protein AND Succinate dehydrogenase iron-sulfur protein (EC 1.3.99.1) AND Succinate dehydrogenase cytochrome b-556 subunit AND Succinate dehydrogenase cytochrome b558 subunit AND Succinate dehydrogenase flavoprotein subunit (EC 1.3.99.1)) OR (Fumarate reductase subunit C AND Fumarate reductase flavoprotein subunit (EC 1.3.99.1) AND Fumarate reductase subunit D)
NADPH + Acrylyl-CoA <=> NADP + Propionyl-CoA (rxn00668; conditional)
  requires: acrylyl-CoA reductase (NADPH) (EC 1.3.1.84) OR Acryloyl-CoA reductase AcuI/YhdH (EC 1.3.1.84)
ATP + CoA + H+ + Citrate => ADP + Phosphate + (3S)-Citryl-CoA (rxn00971; conditional)
  requires: Citrate--CoA ligase alpha chain (EC 6.2.1.18) AND Citrate--CoA ligase beta chain (EC 6.2.1.18)
CoA + 2-Oxoglutarate + 2 Oxidizedferredoxin => CO2 + H+ + Succinyl-CoA + 2 Reducedferredoxin (rxn14048; conditional)
  requires: 2-oxoglutarate/2-oxoacid ferredoxin oxidoreductase, gamma subunit (EC 1.2.7.-) AND 2-oxoglutarate/2-oxoacid ferredoxin oxidoreductase, alpha subunit (EC 1.2.7.-) AND 2-oxoglutarate/2-oxoacid ferredoxin oxidoreductase, delta subunit, ferredoxin-like 4Fe-4S binding protein (EC 1.2.7.-) AND 2-oxoglutarate/2-oxoacid ferredoxin oxidoreductase, beta subunit (EC 1.2.7.-)
Mesaconyl-CoA <=> Mesaconyl-C4-CoA + H+ (rxn16143; conditional)
  requires: Mesaconyl-CoA C1-C4 CoA transferase (EC 5.4.1.3)
H2O + Mesaconyl-C4-CoA + H+ <=> L-Citramalyl-CoA (rxn16142; conditional)
  requires: Mesaconyl-C4-CoA hydratase
PPi + AMP + 3-Hydroxypropanoyl-CoA <=> ATP + CoA + Hydracrylic acid (rxn16146; conditional)
  requires: 3-hydroxypropionyl-CoA synthase (EC 6.2.1.36)

Name of this pathway: Carbon fixation pathways in prokaryotes